Organism: Homo sapiens

Regulation collected from pathway and interaction resources:
MYC (Myc proto-oncogene protein) inhibits [this gene product] [SPIKE; PMID 17093053]
STAT6 (Signal transducer and activator of transcription 6) regulates transcription of [this gene product] [PAZAR; PMID 21828071]
TP53 (Cellular tumor antigen p53) regulates transcription of [this gene product] [PAZAR, ReMap, DoRothEA confidence B; PMID 21394211]
Transcription factors without a cited paper, each regulates transcription of [this gene product]: CREB1 [ReMap, RegNetwork, TRED, DoRothEA confidence B]; JUN, POU3F2 [JASPAR, RegNetwork, TRED, DoRothEA confidence C]
94880 activates [this gene product] [SIGNOR; PMID 18955585]
Binding partners, no direction known: APP [HINT, InnateDB; PMID 21244100, 21832049]

Intercellular roles and location: intracellular, ion channel, peripheral, plasma membrane, receptor, transmembrane, transporter

Target: KCNN3
Identifier: Q9UGI6
Protein name: Small conductance calcium-activated potassium channel protein 3